EC 5.4.99.2, methylmalonyl-CoA mutase (SABIO-RK enzyme)
Other names: (R)-methylmalonyl-CoA CoA-carbonylmutase; methylmalonyl-CoA CoA-carbonyl mutase; methylmalonyl coenzyme A mutase; methylmalonyl coenzyme A carbonylmutase; (S)-methylmalonyl-CoA mutase; (R)-2-methyl-3-oxopropanoyl-CoA CoA-carbonylmutase [incorrect]
Class: Isomerases > Intramolecular transferases (mutases) > Transferring other groups

Reactions measured:
- (R)-2-Methyl-3-oxopropanoyl-CoA <-> Succinyl-CoA
- 2-Methylmalonyl-CoA <-> Succinyl-CoA